MNXR178783: TRANS-RXNAVI-26433.ce.brachyexp.CPD0-1051_CPD0-1051

Reaction: octyl alpha-D-galactopyranoside [side 1] = octyl alpha-D-galactopyranoside [side 2]
Mass and charge balanced. Transport between compartments.

The same reaction in each source database:
- ModelSEED rxn29451 (TRANS-RXNAVI-26433.ce.brachyexp.CPD0-1051_CPD0-1051): Galp-alpha-octyl [outside] = Galp-alpha-octyl [inside]
